Arginine and Proline metabolism ( Arginine and Proline metabolism )

Organism: Homo sapiens
Source: INOH (Pathway Commons 12) IEV_0001458; GO: L-proline metabolic process (GO:0006560), arginine metabolic process (GO:0006525)

Child pathways:
- L-Arginino-succinic acid = L-Arginine + Fumaric acid ( Arginine and Proline metabolism ) (followed by: ; ; )
- L-Arginine + Glycine = L-Ornithine + Guanidino-acetic acid ( Arginine and Proline metabolism ) (followed by: ; ; ; )
- NADH + (S)-1-Pyrroline-5-carboxylic acid = NAD+ + L-Proline ( Arginine and Proline metabolism ) (followed by: ; )
- 2-Oxo acid + L-Ornithine = L-Amino acid + L-Glutamate 5-semialdehyde ( Arginine and Proline metabolism ) (followed by: ; )
- 2-Oxo-glutaric acid + N2-Succinyl-L-ornithine = L-Glutamic acid + N2-Succinyl-L-glutamate 5-semialdehyde ( Arginine and Proline metabolism ) (followed by: )
- ATP + Creatine = ADP + N-Phospho-creatine ( Arginine and Proline metabolism )
- NAD+ + L-Glutamic acid + H2O = NADH + 2-Oxo-glutaric acid + NH3 ( Arginine and Proline metabolism )
- 2-Oxo-glutaric acid + L-erythro-4-Hydroxy-glutamic acid = L-Glutamic acid + D-4-Hydroxy-2-oxo-glutaric acid ( Arginine and Proline metabolism )
- NADH + L-1-Pyrroline-3-hydroxy-5-carboxylic acid = NAD+ + trans-4-Hydroxy-L-proline ( Arginine and Proline metabolism )

Steps, following the curated links (steps without a link are placed after those that make their inputs):

(1) Hydrolysis
Equation: L-Arginine + H2O → Urea + L-Ornithine
Compartment: cell
Enzyme or catalyst: ARG2 | ARG1
Leads to: step 9, step 2

(2) Lyase process
Equation: L-Ornithine → Putrescine + CO2
Compartment: cell
Enzyme or catalyst: ODC1
Leads to: step 22, step 6, step 3

(3) Transference
Equation: Putrescine + Acetyl-CoA → CoA + N-Acetyl-putrescine
Compartment: cell
Enzyme or catalyst: SAT (SAT1)
Where:
  CoA = coenzyme A
Leads to: step 4

(4) Oxidation/reduction
Equation: O2 + N-Acetyl-putrescine + H2O → NH3 + N4-Acetyl-amino-butyraldehyde + H2O2
Compartment: cell
Enzyme or catalyst: MAOA | MAOB
Where:
  N4-Acetyl-amino-butyraldehyde = 4-acetamidobutanal
Leads to: step 5

(5) Oxidation/reduction
Equation: NAD+ + N4-Acetyl-amino-butyraldehyde + H2O → NADH + N4-Acetyl-amino-butanoic acid
Compartment: cell
Enzyme or catalyst: ALDH9A1 | ALDH1B1 | ALDH2 | ALDH3A2 | ALDH7A1 | ALDH1A1

(6) Oxidation/reduction
Equation: H2O + O2 + Putrescine → 4-Amino-butyraldehyde + NH3 + H2O2
Compartment: cell
Enzyme or catalyst: ABP1 (AOC1) | AOC2 | AOC3
Where:
  4-Amino-butyraldehyde = 4-aminobutanal
Leads to: step 7, step 8

(7) Oxidation/reduction
Equation: NAD+ + 4-Amino-butyraldehyde + H2O → 4-Amino-butanoic acid + NADH
Compartment: cell
Enzyme or catalyst: ALDH9A1
Where:
  4-Amino-butanoic acid = gamma-aminobutyric acid

(8) Oxidation/reduction
Equation: H2O + 4-Amino-butyraldehyde + NAD+ → NADH + 4-Amino-butanoic acid
Compartment: cell
Enzyme or catalyst: ALDH1A1 | ALDH2 | ALDH7A1 | ALDH1B1 | ALDH3A2 | ALDH9A1

(9) Transmethylation
Equation: L-Ornithine + Carbamoyl phosphate → Orthophosphate + L-Citrulline
Compartment: cell
Enzyme or catalyst: OTC
Leads to: step 11

(10) Oxidation/reduction
Equation: NADPH + O2 + L-Arginine → NADP+ + L-Citrulline + NO
Compartment: cell
Enzyme or catalyst: NOS3 | NOS2A | NOS1
Where:
  NO = nitric oxide
Leads to: step 11

(11) Ligation
Equation: L-Aspartic acid + ATP + L-Citrulline → L-Arginino-succinic acid + Pyrophosphate + AMP
Compartment: cell
Enzyme or catalyst: ASS (ASS1)
Where:
  L-Arginino-succinic acid = (N(omega)-L-arginino)succinic acid

(12) Ligation
Equation: tRNA(Arg) + ATP + L-Arginine → L-Arginyl-tRNA(Arg) + Pyrophosphate + AMP
Compartment: cell
Enzyme or catalyst: RARS (RARS1)
Where:
  L-Arginyl-tRNA(Arg) = Arg-tRNA(Arg)

(13) Transmethylation
Equation: S-Adenosyl-L-methionine + Guanidino-acetic acid → Creatine + S-Adenosyl-L-homocysteine
Compartment: cell
Enzyme or catalyst: GAMT

(14) Oxidation/reduction
Equation: O2 + 2-Oxo-glutaric acid + L-Proline → trans-4-Hydroxy-L-proline + CO2 + Succinic acid
Compartment: cell
Enzyme or catalyst: P4HA2 | P4HA1
Leads to: step 15

(15) Oxidation/reduction
Equation: trans-4-Hydroxy-L-proline + NAD+ → NADH + L-1-Pyrroline-3-hydroxy-5-carboxylic acid
Compartment: cell
Enzyme or catalyst: ALDH4A1
Leads to: step 16

(16) Oxidation/reduction
Equation: 2 H2O + L-1-Pyrroline-3-hydroxy-5-carboxylic acid + NAD+ → NADH + L-erythro-4-Hydroxy-glutamic acid
Compartment: cell
Enzyme or catalyst: ALDH4A1

(17) Ligation
Equation: L-Proline + ATP + tRNA(Pro) → L-Prolyl-tRNA(Pro) + AMP + Pyrophosphate
Compartment: cell
Enzyme or catalyst: EPRS (EPRS1)
Where:
  L-Prolyl-tRNA(Pro) = Pro-tRNA(Pro)

(18) Nonenzymatic reaction
Equation: L-Glutamate 5-semialdehyde → H2O + (S)-1-Pyrroline-5-carboxylic acid
Compartment: cell
Where:
  L-Glutamate 5-semialdehyde = L-glutamic 5-semialdehyde
Leads to: step 19

(19) Oxidation/reduction
Equation: (S)-1-Pyrroline-5-carboxylic acid + 2 H2O + NAD+ → L-Glutamic acid + NADH
Compartment: cell
Enzyme or catalyst: ALDH4A1

(20) Oxidation/reduction
Equation: H2O + L-Glutamate 5-semialdehyde + NAD+ → NADH + L-Glutamic acid
Compartment: cell
Enzyme or catalyst: ALDH4A1

(21) Lyase process
Equation: S-Adenosyl-L-methionine → CO2 + S-Adenosyl-L-methioninamine
Compartment: cell
Enzyme or catalyst: AMD1
Where:
  S-Adenosyl-L-methioninamine = S-adenosylmethioninamine
Leads to: step 22

(22) Transference
Equation: Putrescine + S-Adenosyl-L-methioninamine → 5'-Methylthio-adenosine + Spermidine
Compartment: cell
Enzyme or catalyst: SRM
Where:
  5'-Methylthio-adenosine = 5'-S-methyl-5'-thioadenosine
Leads to: step 23

(23) Transference
Equation: Spermidine + S-Adenosyl-L-methioninamine → 5'-Methylthio-adenosine + Spermine
Compartment: cell
Enzyme or catalyst: SMS

(24) Oxidation/reduction
Equation: N2-Succinyl-L-glutamate 5-semialdehyde + NAD+ + H2O → N2-Succinyl-L-glutamic acid + NADH
Compartment: cell
Enzyme or catalyst: ALDH4A1
Where:
  N2-Succinyl-L-glutamate 5-semialdehyde = N-succinyl-L-glutamic 5-semialdehyde

(25) Oxidation/reduction
Equation: H2O + NAD+ + L-4-Hydroxy-glutamate semialdehyde → NADH + L-erythro-4-Hydroxy-glutamic acid
Compartment: cell
Enzyme or catalyst: ALDH4A1
Where:
  L-4-Hydroxy-glutamate semialdehyde = L-4-hydroxyglutamic semialdehyde

Members (sub-pathways included) (42): ALDH1A1, ALDH1B1, ALDH2, ALDH3A2, ALDH4A1, ALDH7A1, ALDH9A1, AMD1, AOC1, AOC2, AOC3, ARG1, ARG2, ASL, ASS1, CKB, CKM, CKMT1A, CKMT2, EPRS1, GAMT, GATM, GLUD1, GLUD2, GOT1, GOT2, MAOA, MAOB, NOS1, NOS2, NOS3, OAT, ODC1, OTC, P4HA1, P4HA2, PYCR1, PYCR3, RARS1, SAT1, SMS, SRM